# Fexuprazan (INN)
KEGG drug D13012
Also called: Abeprazan

## Properties
- Formula: C19H17F3N2O3S
- Exact mass: 410.0912
- Mol weight: 410.41

## Efficacy
- Anti-ulcerative, Proton pump inhibitor

## Targets
- ATP4

## Pathways of the targets
- Collecting duct acid secretion (hsa04966)
- Gastric acid secretion (hsa04971)

## Class
- Gastrointestinal agent
- DG01975  Agents for peptic ulcer
- DG01646  Proton pump inhibitor (PPI)

## Classification
- Anatomical Therapeutic Chemical (ATC) classification > A ALIMENTARY TRACT AND METABOLISM > A02 DRUGS FOR ACID RELATED DISORDERS > A02B DRUGS FOR PEPTIC ULCER AND GASTRO-OESOPHAGEAL REFLUX DISEASE (GORD) > A02BC Proton pump inhibitors > A02BC10 Fexuprazan
- Drug groups > Gastrointestinal agent > DG01975  Agents for peptic ulcer > DG01646  Proton pump inhibitor (PPI)
- Target-based classification of drugs > Enzymes > Hydrolases (EC3) > ATPase > ATP4

## Comment
- Potassium competitive acid blocker
- ATC code: A02BC10

## Cross-references
- CAS: 1902954-60-2
- PubChem: 505028109
